Organism: Homo sapiens
Category: Metabolite Pathway / Metabolic

Compounds and other labels in the diagram
Amino acids; Protein

Pathway: Goat milk Drug Metabolism (SMP0128404)